NEUROG2: pathway-derived functional interactions
Reactome functional interaction network. Organism: Homo sapiens.

NEUROG2 is acted on by [expression control] CTBP2, TCF12.